Organism: Tolumonas auensis (strain DSM 9187 / NBRC 110442 / TA 4)

Member: S-adenosylmethionine:tRNA ribosyltransferase-isomerase, gene queA (Tola_2031), UniProt C4L7L4, EC 2.4.99.17
  7-aminomethyl-7-carbaguanosine(34) in tRNA + S-adenosyl-L-methionine = epoxyqueuosine(34) in tRNA + adenine + L-methionine + 2 H(+) [RHEA:32155]
  Location: Cytoplasm
  Function: Transfers and isomerizes the ribose moiety from AdoMet to the 7-aminomethyl group of 7-deazaguanine (preQ1-tRNA) to give epoxyqueuosine (oQ-tRNA).
  Evidence for the pathway: by sequence model
Member: NADPH-dependent 7-cyano-7-deazaguanine reductase, gene queF (Tola_0493), UniProt C4L9Z3, EC 1.7.1.13
  7-aminomethyl-7-carbaguanine + 2 NADP(+) = 7-cyano-7-carbaguanine + 2 NADPH + 3 H(+) [RHEA:13409]
  Location: Cytoplasm
  Evidence for the pathway: by sequence model
Member: Queuine tRNA-ribosyltransferase, gene tgt (Tola_2030), UniProt C4L7L3, EC 2.4.2.29
  7-aminomethyl-7-carbaguanine + guanosine(34) in tRNA = 7-aminomethyl-7-carbaguanosine(34) in tRNA + guanine [RHEA:24104]
  Cofactors: Zn(2+)
  Function: Catalyzes the base-exchange of a guanine (G) residue with the queuine precursor 7-aminomethyl-7-deazaguanine (PreQ1) at position 34 (anticodon wobble position) in tRNAs with GU(N) anticodons (tRNA-Asp, -Asn, -His and -Tyr). Catalysis occurs through a double-displacement mechanism. The nucleophile active site attacks the C1' of nucleotide 34 to detach the guanine base from the RNA, forming a covalent enzyme-RNA intermediate. The proton acceptor active site deprotonates the incoming PreQ1, allowing a nucleophilic attack on the C1' of the ribose to form the product. After dissociation, two additional enzymatic reactions on the tRNA convert PreQ1 to queuine (Q), resulting in the hypermodified nucleoside queuosine (7-(((4,5-cis-dihydroxy-2-cyclopenten-1-yl)amino)methyl)-7-deazaguanosine).
  Evidence for the pathway: by sequence model

Pathway: tRNA-queuosine biosynthesis (trna modification) in Tolumonas auensis (strain DSM 9187 / NBRC 110442 / TA 4).
